Anthraniloyl-CoA + 2 Malonyl-CoA <=> 2-Methylquinolin-4-ol + 3 CO2 + 3 CoA
KEGG reaction R12049

Equation
Anthraniloyl-CoA + 2 Malonyl-CoA <=> 2-Methylquinolin-4-ol + 3 CO2 + 3 CoA

Compounds
- CoA (C00010, C21H36N7O16P3S)
- CO2 (C00011, CO2)
- Malonyl-CoA (C00083, C24H38N7O19P3S)
- Anthraniloyl-CoA (C02247, C28H41N8O17P3S)
- 2-Methylquinolin-4-ol (C21873, C10H9NO)

Pathways
- Biosynthesis of various antibiotics (map00998)
- Metabolic pathways (map01100)
- Biosynthesis of secondary metabolites (map01110)

Modules
- Aurachin biosynthesis, anthranilate => aurachin A (M00848)

Enzymes
- (EC 2.3.1.-)

Orthologs
- acyl carrier protein (acpP, acpM, K02078): E. coli acpP
- PKS ketosynthase (KS/KS alpha) (auaC, K14245)
- PKS chain-length factor (CLF/KS beta) (auaD, K14246)
- anthranilate-CoA-ACP transferase (auaE, K22798)

References
- Sandmann A et al. A Type II polyketide synthase from the gram-negative Bacterium Stigmatella aurantiaca is involved in Aurachin alkaloid biosynthesis. Angew Chem Int Ed Engl 46:2712-6 (2007) PMID:17335090
